Changes in PUFA metabolomes are conserved across pharmacological and physiological models of skeletal muscle injury
Dynamic lipid mediator changes support macrophage subtype transitions during muscle regeneration. Nikolas Giannakis, et al. Nat Immunol. 2019 May;20(5):626-636. PMC6537107, F3

(a, b) Interaction network pathway analyses of the docosahexaenoic (DHA), arachidonic (AA) and eicospentaenoic (EPA) acid bioactive metabolomes in TA muscle after CTX (a) or eccentric exercise-induced injury (b). The networks depict both the relative changes of each lipid mediator at day 1 compared to day 0 (color of circle) and the absolute abundance of the mediators at day 1 (size of circle). Compounds that were not detected in the analysis are shown in black, while those that were not included in the analysis are shown in grey. n=3 biologically independent muscle samples per group per time point. (c) Quantification of selected lipid mediators from the AA, DHA and EPA bioactive metabolomes depicted in their biosynthetic pathways after EE. Data show mean ± SEM. and n=3 biologically independent animals per time point (d) Ratio of LTB4 to total SPM (LXA4, 15R-LXA4, LXB4, 15R-LXB4, 17R-RvD1, RvD2, 17R-RvD3, RvD4, RvD5, RvD6, PD1, 17R-PD1, 10S,17S-diHDHA, MaR2, RvE3) at days 1 and 8 post eccentric exercise injury. *p<0.05 (two-tailed unpaired Student’s t-test). Data show mean ± SEM and n=3 biologically independent muscles per time point.

Possible Homo sapiens genes, matched automatically to the figure's text: HP, PGF, LTA, TH, LTB, PGD
Possible Mus musculus genes, matched automatically to the figure's text: Hp, 16S, Mar1, 10S, Pgf, Lta, Th, Ltb, Pgd
